Candidate Homo sapiens genes, from OCR of the figure and alias matching: TG, JAK2, STAT3, TLR4

Caption: Diagram of the mechanism of GB on independent risk factors for atherosclerosis. Trimethylamine N-oxide (TMAO) levels in the blood can be utilized as a predictor of early atherosclerosis. Trimellitic anhydride (TMA) is derived from digested and absorbed foods containing choline or trimethylamine ingredients and then oxidized to TMAO by flavin monooxygenases (FMOs) secreted by the liver. This process could be inhibited by regulating the intestinal flora after GB treatment. In addition, a high-fat diet (HFD) resulted in higher levels of TG, TC, and LDL-C in serum, which were positively correlated with atherosclerosis. GB significantly attenuated the abnormal lipid and cholesterol metabolism induced by HFD. On the other hand, GB can improve resistance to ferroptosis through the Nrf2/HO-1 signaling pathway, thereby improving the pathological process of atherosclerosis. In addition to ameliorating HFD-induced atherosclerosis, GB also reduces endothelial dysfunction after high glucose treatment by inhibiting PAF-R and TLR4 binding, and it can treat diabetes mellitus by protecting β cells.
Paper: Anti-atherosclerotic effects and molecular targets of ginkgolide B from Ginkgo biloba. Weile Ye, et al. Acta Pharm Sin B. 2023 Sep 23;14(1):NA. PMC10792990, F4
Pathway figure: Mechanism of GB on independent risk factors for atherosclerosis
